A KEGG ortholog group

## Functional classification
KEGG Orthology (KO) > Not Included in Pathway or Brite > Unclassified: metabolism > Enzymes with EC numbers

Name of this ortholog: (Z)-2-((N-methylformamido)methylene)-5-hydroxybutyrolactone dehydrogenase
KEGG ortholog K23463
Symbol: tgnC
EC: 1.2.1.-

## Cross-references
COG: COG1012

## References
Perchat N et al. Elucidation of the trigonelline degradation pathway reveals previously undescribed enzymes and metabolites. Proc Natl Acad Sci U S A 115:E4358-E4367 (2018) PMID:29686076
